TREML4
Organism: Homo sapiens
Protein name: Trem-like transcript 4 protein

Receptors in cell-cell communication lists:
- SIGLEC8 (Sialic acid-binding Ig-like lectin 8): listed by Cellinker (via LIANA), LIANA consensus, NicheNet v2